Organism: Vibrio parahaemolyticus serotype O3:K6 (strain RIMD 2210633)

Sub-pathway: D-xylulose 5-phosphate from L-arabinose (bacterial route)
Step 1 of 3: L-arabinose isomerase, gene araA (VPA1676), UniProt Q87FK3, EC 5.3.1.4
  beta-L-arabinopyranose = L-ribulose [RHEA:14821]
  Cofactors: Mn(2+)
  Evidence for the pathway: by sequence model
Step 2 of 3: Ribulokinase, gene araB (VPA1674), UniProt Q87FK5, EC 2.7.1.16
  D-ribulose + ATP = D-ribulose 5-phosphate + ADP + H(+) [RHEA:17601]
  L-ribulose + ATP = L-ribulose 5-phosphate + ADP + H(+) [RHEA:22072]
  Evidence for the pathway: by sequence model

Pathway: L-arabinose degradation via L-ribulose (carbohydrate degradation) in Vibrio parahaemolyticus serotype O3:K6 (strain RIMD 2210633).
